Kinetic measurements of one enzymatic reaction
Bungarus fasciatus: L-amino-acid oxidase (EC 1.4.3.2), A8QL52. Source: Purification, characterization and biological activities of the L-amino acid oxidase from Bungarus fasciatus snake venom (PMID 19393676).
  forward direction; tissue venom; cofactor FAD; rate law Michaelis-Menten; pH 8.5, 25 °C; kcat/Km(L-Aspartate) 1.187e+06 M^-1 s^-1, kcat 47.49 s^-1, concentration(unknown compound) 0.004 to 0.02 mg/ml, Km(L-Aspartate) 4e-05 M
Homo sapiens: D-aspartate oxidase (EC 1.4.3.1), DDO (Q99489). Source: Engineering the substrate specificity of porcine kidney D-amino acid oxidase by mutagenesis of the active-site lid (PMID 16751595).
  forward direction; tissue brain; recombinant; pH 8.3, 25 °C; concentration(unknown compound) 6.91e-05 M, Km(L-Aspartate) 0.0022 M, concentration(L-Aspartate) 0.0455 M, kcat 46.67 s^-1, concentration(O2) 0.00024 M, kcat/Km(L-Aspartate) 2.167e+04 M^-1 s^-1
Sus scrofa: D-amino-acid oxidase (EC 1.4.3.3). Source: Engineering the substrate specificity of porcine kidney D-amino acid oxidase by mutagenesis of the active-site lid (PMID 16751595).
  forward direction; concentration(Enzyme) 3.72e-05 M, kcat 0.5 s^-1, concentration(L-Aspartate) 0.0455 M, concentration(O2) 0.00024 M, Km(L-Aspartate) 0.026 M, kcat/Km(L-Aspartate) 18.33 M^-1 s^-1

Reaction: H2O + L-Aspartate + O2 <-> NH3 + H2O2 + Oxaloacetate (SABIO-RK)